MNXR151544: beta-glucosidase

Reaction: 2 D-glucose (MNXM1364061) = beta-cellobiose (MNXM726890) + H2O (WATER)
Mass and charge balanced.
Compounds:
- D-glucose (MNXM1364061; chebi:4167), C6H12O6, charge 0, SMILES OC[C@H]1OC(O)[C@H](O)[C@@H](O)[C@@H]1O
- beta-cellobiose (MNXM726890; chebi:36217), C12H22O11, charge 0, SMILES OC[C@H]1O[C@@H](O[C@H]2[C@H](O)[C@@H](O)[C@H](O)O[C@@H]2CO)[C@H](O)[C@@H](O)[C@@H]1O
- H2O (WATER; mnx:WATER), H2O, charge 0, SMILES [H]O[H]
EC numbers: 3.2.1.21 (beta-glucosidase)

The same reaction in each source database:
- MetaCyc RXN-10773: beta-D-cellobiose + H2O => 2 D-glucopyranose
- SABIO-RK 799: H2O + Cellobiose = 2 D-Glucose
- ModelSEED rxn45870: H2O + beta-Cellobiose = 2 D-Glucose
- VMH BGLA: Water + cellobiose => 2 D-glucose
